Runx3: innate immunity interactions
Curated in InnateDB. Organism: Mus musculus.

- Clec12a interacts with Runx3 (physical association; Clec12a dna). chromatin immunoprecipitation array, dendritic cell, bone marrow, PMID 24204843
- Cx3cr1 interacts with Runx3 (physical association; Cx3cr1 dna). chromatin immunoprecipitation array, dendritic cell, bone marrow, PMID 24204843
- Flt3 interacts with Runx3 (physical association; Flt3 dna). chromatin immunoprecipitation array, dendritic cell, bone marrow, PMID 24204843
- Gata3 interacts with Runx3 (physical association; Gata3 dna). coimmunoprecipitation, T cell, spleen, PMID 19933870
- Ifng interacts with Runx3 (physical association; Ifng dna). chromatin immunoprecipitation assays, T-helper 1 cell, PMID 17195845; chromatin immunoprecipitation assay, T-helper 1 cell, PMID 17195845
- Il4 interacts with Runx3 (physical association; Il4 dna). chromatin immunoprecipitation assays, T-helper 1 cell, PMID 17195845
- Itgam interacts with Runx3 (physical association; Itgam dna). chromatin immunoprecipitation array, dendritic cell, bone marrow, PMID 24204843
- Itgax interacts with Runx3 (physical association; Itgax dna). chromatin immunoprecipitation array, dendritic cell, bone marrow, PMID 24204843
- Rbpj interacts with Runx3 (physical association; Rbpj dna). chromatin immunoprecipitation array, dendritic cell, bone marrow, PMID 24204843
- Tbx21 interacts with Runx3 (physical association). anti bait coimmunoprecipitation, epithelial cell, embryonic kidney cell line, PMID 21151104